Protective mechanism of EA on IVDD
Electroacupuncture attenuates intervertebral disc degeneration by upregulating aquaporins via the cAMP/PKA pathway. Min Wang, et al. J Orthop Surg Res. 2025;20(NA). PMC11934544, F7

Protective mechanism of EA on IVDD. EA may delay IVDD by activating the cAMP/PKA signaling pathway to promote intervertebral disc material transport. The black arrow shows the effect of electroacupuncture, and the red arrow shows the reversing effect of H-89 on the electroacupuncture

Possible Homo sapiens genes, matched automatically to the figure's text: ELF2, MAP1B, MAP1A, MAP2, AQP1, AQP3
